Daridorexant Drug Metabolism (SMP0130850)

Organism: Homo sapiens
Category: Metabolite Pathway / Metabolic

Summary:
Daridorexant is a drug that is not metabolized by the human body as determined by current research and biotransformer analysis. Daridorexant passes through the liver and is then excreted from the body mainly through the kidney.

Proteins:
Solute carrier organic anion transporter family member 1B1 (SLCO1B1, Q9Y6L6)

Compounds and other labels in the diagram:
Liver

References:
PMID 29126136, PMID 10358072, PMID 10601278, PMID 10644574